Organism: Arabidopsis thaliana
Source: PlantGSEA

Genes (33):
- AT5G08570 (Pyruvate kinase family protein)
- AT3G25960 (Pyruvate kinase family protein)
- AT5G63680 (Pyruvate kinase family protein)
- RSW10 (Ribose 5-phosphate isomerase, type A protein)
- EMB3119 (Ribose 5-phosphate isomerase, type A protein)
- PKp3 (plastidial pyruvate kinase 3)
- RPE (D-ribulose-5-phosphate-3-epimerase)
- AT3G55650 (Pyruvate kinase family protein)
- AT3G55810 (Pyruvate kinase family protein)
- AT2G36580 (Pyruvate kinase family protein)
- RBCS3B (Ribulose bisphosphate carboxylase (small chain) family protein)
- rbcL (ribulose-1,5-bisphosphate carboxylase/oxygenase large subunit)
- AT4G26390 (Pyruvate kinase family protein)
- AT1G22170 (Phosphoglycerate mutase family protein)
- AT3G04050 (Pyruvate kinase family protein)
- AT1G63290 (Aldolase-type TIM barrel family protein)
- RBCS1A (ribulose bisphosphate carboxylase small chain 1A)
- iPGAM1 (Phosphoglycerate mutase, 2,3-bisphosphoglycerate-independent)
- PRK (phosphoribulokinase)
- AT3G52990 (Pyruvate kinase family protein)
- LOS2 (Enolase)
- ENO1 (enolase 1)
- AT5G56350 (Pyruvate kinase family protein)
- AT3G01850 (Aldolase-type TIM barrel family protein)
- iPGAM2 (Phosphoglycerate mutase, 2,3-bisphosphoglycerate-independent)
- ENOC (cytosolic enolase)
- RBCS2B (Ribulose bisphosphate carboxylase (small chain) family protein)
- AT2G45290 (Transketolase)
- RPI2 (ribose-5-phosphate isomerase 2)
- AT3G60750 (Transketolase)
- PKP-ALPHA (Pyruvate kinase family protein)
- RBCS1B (Ribulose bisphosphate carboxylase (small chain) family protein)
- PKP-BETA1 (plastidic pyruvate kinase beta subunit 1)

Gene list: RUBISCO_SHUNT
Rubisco shunt
Collection: other
